nandrolone phenpropionate
Homo sapiens, Comparative Toxicogenomics Database, MeSH C008580

Nandrolone phenpropionate affects the localization of protein:
- AR (PMID 28478275)

Interactions in context:
- nandrolone phenpropionate binds to and results in increased activity of AR protein (PMID 28478275)

Effects on cell and tissue processes:
- nandrolone phenpropionate results in decreased cell population proliferation, in Foreskin, Cells, Cultured (PMID 507931)
